oxalate decarboxylase
Rhea reaction RHEA:16509

Enzyme classification: EC 4.1.1.2, oxalate decarboxylase
Equation: oxalate + H(+) = formate + CO2
Left side:
- oxalate [oxalate(2−)]: CHEBI:30623; formula C2O4, charge -2; SMILES O=C([O-])C(=O)[O-]
- H(+) [hydron]: CHEBI:15378; formula H, charge 1; SMILES [H+]
Right side:
- formate: CHEBI:15740; formula CHO2, charge -1; SMILES O=C[O-]
- CO2 [carbon dioxide]: CHEBI:16526; formula CO2, charge 0; SMILES O=C=O
Reaction SMILES (left to right): O=C([O-])C(=O)[O-].[H+]>>[H]C(=O)[O-].O=C=O
Status: approved, chemically balanced.
Gene Ontology function: GO:0046564 oxalate decarboxylase activity
Cross-references: M-CSA M0231; MetaCyc OXALATE-DECARBOXYLASE-RXN; KEGG R00522

Enzymes curated in Swiss-Prot (4 proteins, 2 organisms):
- Bacillus subtilis (strain 168): oxdC, Oxalate decarboxylase OxdC (O34714; experimental; PMID:10960116, PMID:11546787, PMID:12056897); oxdD, Oxalate decarboxylase OxdD (O34767; experimental; PMID:11546787)
- Trichophyton mentagrophytes (strain ATCC MYA-4681 / CBS 112371) (Arthroderma benhamiae): ARB_04859, Probable oxalate decarboxylase ARB_04859 (D4AKL6; by similarity); ARB_02208, Oxalate decarboxylase ARB_02208 (D4B179; by similarity)

Literature: PMID:5729956, PMID:17459326, PMID:12056897, PMID:17444678, PMID:10960116, PMID:11546787, PMID:12553826, PMID:14871895, PMID:17924657, PMID:22404040
